Pathway figure: O-GlcNAcylation stabilizes METTL3 to bridge metabolic flux and m6A-driven splicing reprogramming in MDS/AML
Paper: O-GlcNAcylation Locks the m6A-SRSF1-MCL1 axis in Myeloid Malignancies. Ji-Hoon Jeong, et al. Mol Ther. 2025 Dec 03;33(12). PMC12703141, F1
Possible Homo sapiens genes, matched automatically to the figure's text: OGT, METTL3, SRSF1, IGF2BP2

Caption: O-GlcNAcylation stabilizes METTL3 to bridge metabolic flux and m6A-driven splicing reprogramming in MDS/AML. O-GlcNAc transferase (OGT) catalyzes the O-GlcNAcylation of METTL3 at Ser184 and Ser243, enhancing METTL3 protein stability and its m6A writer activity. Stabilized METTL3 promotes m6A modification and IGF2BP2-dependent stabilization of SRSF1 mRNA, leading to increased SRSF1 expression. Elevated SRSF1 facilitates alternative splicing of MCL-1 to favor the anti-apoptotic MCL-1L isoform, thereby suppressing apoptosis and promoting leukemic cell survival. Pharmacologic targeting of this pathway using the METTL3 inhibitor STM2457, OGT inhibitor OSMI-1, or O-GlcNAc site competitive peptides CPPtat1S and CPPtat2S synergistically disrupts the oncogenic m6A-SRSF1-MCL-1 circuit and restores apoptosis in MDS/AML cells. (Created with BioRender.com)
